Reaction: alpha-Amino acid <-> NH3 + 2-Oxo acid (SABIO-RK)
Pathways: Nitrogen metabolism
KEGG Reaction: R06131